ZNF624 (Homo sapiens): relations recorded in Comparative Toxicogenomics Database
This database curates links between chemicals and genes. Its gene-to-gene pairs are inferred by rule, often only because both genes are linked to the same chemical, so the cited papers may not show a direct effect.

ZNF624 has its expression controlled by INS [PMID 28628672]; PPARA [PMID 19710929].
ZNF624 is affected by (-)-epigallocatechin 3-gallate [PMID 22079256]; 3-isobutyl-1-methyl-7H-xanthine [PMID 28628672]; 4,4'-sulfonyldiphenol [PMID 28628672]; CGP 52608 [PMID 28238834]; Delta(9)-tetrahydrocannabinol [PMID 29691375]; Lactic Acid [PMID 30851411]; PhIP [PMID 20816883]; acrolein [PMID 32699268]; alpha-pinene [PMID 32699268]; amiodarone [PMID 19774075]; aristolochic acid A [PMID 33212167]; benzo[a]pyrene [PMID 27901495]; bisphenol A [PMID 28628672]; carbamazepine [PMID 25979313]; dexamethasone [PMID 28628672]; ethyl methanesulfonate [PMID 23649840]; formaldehyde [PMID 20655997]; indometacin [PMID 28628672]; leflunomide [PMID 28988120]; methyl methanesulfonate [PMID 23649840]; ozone [PMID 32699268]; perfluorooctanoic acid [PMID 36326898]; pirinixic acid [PMID 19710929]; potassium chromate [PMID 22079256]; quercetin [PMID 15221776].
ZNF624 is affected by sodium arsenite [PMID 21457566]; sunitinib [PMID 31533062]; titanium dioxide [PMID 34973136]; urethane [PMID 28818685]; valproic acid [PMID 23179753, 25979313, 27188386, 29154799]; volatile organic compound [PMID 32699268].
ZNF624 is in a complex with RORA.